MNXR135254: R03684

Reaction: deoxyhemoglobin (MNXM4007) = Heme (MNXM78362) + globin (MNXM90829)
Not balanced or not checked.
Compounds:
- deoxyhemoglobin (MNXM4007; chebi:5656)
- Heme (MNXM78362; seedM:cpd00028), C34H30FeN4O4, charge -2, SMILES C=CC1=C(C)C2=N/C1=C\C1=C(C)C(CCC(=O)[O-])=C3/C=C4\N=C(/C=C5/C(C)=C(C=C)/C(=C/2)N5[Fe]N13)C(C)=C4CCC(=O)[O-]
- globin (MNXM90829; chebi:5386)

The same reaction in each source database:
- ModelSEED rxn06456 (R03684): Hemoglobin = Heme + Globin
